Candidate Homo sapiens genes, from OCR of the figure and alias matching: BAX, APAF1, RELA

Caption: The apoptotic pathways of NF-κB: TRAIL mediating the extrinsic pathway and p53 mediating the intrinsic pathway. Numbers in circles indicate the steps of the apoptotic pathways inhibited by molecules that are induced by NF-κB activation including c-FLIP, Bcl-2 family's molecules, and IAPs. (1), the activation of procaspase 8 and 10 is inhibited by cFLIP. (2), the prosurvival signals, such as Bcl2, Bcl-XL, Mcl-1 inhibit the pro-apoptotic molecules Bak/Bax. (3), the inhibitors of apoptosis (IAPs) family proteins inhibit the effector caspases 3, 6 and 7. (4), NF-κB inhibits directly or indirectly the transcription factor p53. Arrows indicate activating steps, and bars indicate inhibitory steps.
Paper: NF-κB Signaling Pathway and its Potential as a Target for Therapy in Lymphoid Neoplasms. Li Yu, et al. Blood Rev. ;31(2):77-92. PMC5382109, F3
Pathway figure: Apoptotic pathways of NFKB: TRAIL mediating the extrinsic pathway and p53 mediating the intrinsic pathway
